UMP biosynthesis via de novo pathway in Corynebacterium urealyticum (strain ATCC 43042 / DSM 7109)

Class: Pyrimidine metabolism

Sub-pathway: (S)-dihydroorotate from bicarbonate
Step 2 of 3: Aspartate carbamoyltransferase catalytic subunit, gene pyrB (cu0966), UniProt B1VDM8, EC 2.1.3.2
  carbamoyl phosphate + L-aspartate = N-carbamoyl-L-aspartate + phosphate + H(+) [RHEA:20013]
  Function: Catalyzes the condensation of carbamoyl phosphate and aspartate to form carbamoyl aspartate and inorganic phosphate, the committed step in the de novo pyrimidine nucleotide biosynthesis pathway.
  Evidence for the pathway: by sequence model
